D-erythro-pentulose (cpd29557) in ModelSEED biochemistry

formula C5H10O5, charge 0, mass 150.131

Synonyms: D-erythropentulose; D-ribulose; erythropentulose

Formed in:
- D-erythro-pentulose [outside] <=> D-erythro-pentulose [inside] (rxn29488)
- H+ [outside] + D-erythro-pentulose [outside] <=> H+ [inside] + D-erythro-pentulose [inside] (rxn29664)
- H2O [inside] + ATP [inside] + D-erythro-pentulose [outside] => ADP [inside] + Phosphate [inside] + H+ [inside] + D-erythro-pentulose [inside] (rxn29778)